# Trichodermin
KEGG compound C09741

Properties:
  Formula: C17H24O4
  Exact mass: 292.1675
  Mol weight: 292.37

Cross-references:
  CAS: 4682-50-2
  PubChem: 11929
  ChEBI: 9688
  KNApSAcK: C00003195
  J-GLOBAL: J8.760B
